Insulin effects increased synthesis of Xylulose-5-Phosphate

Organism: Homo sapiens
Source: Reactome R-HSA-163754; GO: xylulose biosynthetic process (GO:0005999)

One of the downstream effects of insulin, mediated via protein phosphatase 2A (PP2A), is increased synthesis of Fructose-2,6-bisphosphate, an allosteric activator of phosphofructokinase 1 (PFK1). PFK1 in turn catalyzes the committed step of glycolysis so the net effect of this whole sequence of events set off by insulin is to increase cytosolic concentrations of the small molecules formed in the course of glycolysis. This in turn drives the increased synthesis of Xylulose-5-phosphate, itself a positive regulator of PP2A.
PMID: 3539386, 12110366

Parent pathway: Integration of energy metabolism

Steps, following the curated links (steps without a link are placed after those that make their inputs):

1. TKT dimer transfers two-carbon ketol group onto GA3P
Inputs: GA3P + Fru(6)P
Outputs: E4P + XY5P
Takes place in: cytosol
Catalysed by: TKT dimer, transketolase activity (EC 2.2.1.1)
Cytosolic transketolase (TKT) catalyzes the reaction of D-glyceraldehyde 3-phosphate and D-fructose 6-phosphate to form D-erythrose 4-phosphate and D-xylulose 5-phosphate. The active transketolase enzyme is a homodimer with one molecule of thiamine pyrophosphate and magnesium bound to each monomer (Wang et al. 1997).
Where:
  GA3P = D-glyceraldehyde 3-phosphate(2-)
  Fru(6)P = beta-D-fructofuranose 6-phosphate(2-)
  E4P = D-erythrose 4-phosphate(2-)
  XY5P = D-xylulose 5-phosphate(2-)
  TKT dimer = complex of 2 Mg2+, 2 TPP, 2 TKT
  TPP = thiamine(1+) diphosphate(3-)
PMID: 9357955
Follows, from another pathway: GPI dimer isomerizes G6P (in Glycolysis); TPI1 dimer isomerizes DHAP to GA3P (in Glycolysis)

2. TALDO1 transforms Fru(6)P and E4P to sedoheptulose 7-phosphate and GA3P
Inputs: E4P + Fru(6)P
Outputs: GA3P + SH7P
Takes place in: cytosol
Catalysed by: TALDO1 dimer, transaldolase activity (EC 2.2.1.2)
Dimeric cytosolic transaldolase (TALDO1) catalyzes the reversible reaction of D-erythrose 4-phosphate and D-fructose 6-phosphate to form D-glyceraldehyde 3-phosphate and sedoheptulose 7-phosphate. Protein expressed from the cloned gene has been characterized biochemically and crystallographically (Banki et al. 1994; Thorell et al. 2000) and transaldolase deficiency in a patient has been correlated with a mutation in the TALDO1 gene (Verhoeven et al. 2001).
Where:
  SH7P = sedoheptulose 7-phosphate(2-)
  TALDO1 dimer = complex of 2 TALDO1
PMID: 10869557, 8300619, 11283793
Follows, from another pathway: GPI dimer isomerizes G6P (in Glycolysis)
Leads to: step 3

3. TKT dimer transfers two-carbon ketol group onto GA3P
Inputs: GA3P + SH7P
Outputs: XY5P + R5P
Takes place in: cytosol
Catalysed by: TKT dimer, transketolase activity (EC 2.2.1.1)
Cytosolic transketolase (TKT) catalyzes the reversible reaction of D-glyceraldehyde 3-phosphate and sedoheptulose 7-phosphate to form D-xylulose 5-phosphate and D-ribose 5-phosphate. The active transketolase enzyme is a homodimer with one molecule of thiamine pyrophosphate and magnesium bound to each monomer (Wang et al. 1997).
Where:
  R5P = D-ribofuranose 5-phosphate(2-)
PMID: 9357955
Follows, from another pathway: TPI1 dimer isomerizes DHAP to GA3P (in Glycolysis)

Genes (2): TALDO1, TKT